A lipid-related gene of Drosophila melanogaster (LIPID MAPS Proteome Database).

GO function: triglyceride lipase activity (IEA)
Domains: Alpha/Beta hydrolase fold; Alpha/beta hydrolase fold-1

Together, these records describe CG11406, CG11406 gene product from transcript CG11406-RB (Drosophila melanogaster).